EC 2.4.1.214: glycoprotein 3-alpha-L-fucosyltransferase (BRENDA) (part 3 of 3)
Reaction: GDP-beta-L-fucose + N4-{N-acetyl-beta-D-glucosaminyl-(1->2)-alpha-D-mannosyl-(1->3)-[N-acetyl-beta-D-glucosaminyl-(1->2)-alpha-D-mannosyl-(1->6)]-beta-D-mannosyl-(1->4)-N-acetyl-beta-D-glucosaminyl-(1->4)-N-acetyl-beta-D-glucosaminyl}asparagine = GDP + N4-{N-acetyl-beta-D-glucosaminyl-(1->2)-alpha-D-mannosyl-(1->3)-[N-acetyl-beta-D-glucosaminyl-(1->2)-alpha-D-mannosyl-(1->6)]-beta-D-mannosyl-(1->4)-N-acetyl-beta-D-glucosaminyl-(1->4)-[alpha-L-fucosyl-(1->3)]-N-acetyl-beta-D-glucosaminyl}asparagine

Protein in Nicotiana tabacum: LOC107797347 (A0A1S4AG82), LOC107830046 (A0A1S4DHZ6), FucT (D6RSA0) [Mercx 2017]
Function in Nicotiana tabacum: physiological function (knocking-out of two XylT genes and four FucT genes in BY-2 suspension cells using CRISPR/Cas9. Three lines show a strong reduction of beta(1,2)-xylose and alpha(1,3)-fucose, while two lines are completely devoid of them, indicating complete gene inactivation. The KO lines do not show any particular morphology and grow as the wild-type. A KO line transformed with genes encoding a human IgG2 antibody shows an IgG2 expression level as high as in a control transformant. The IgG glycosylation profile shows no beta(1,2)-xylose or alpha(1,3)-fucose present on the glycosylation moiety. The dominant glycoform is the GnGn structure) [Mercx 2017]
Source tissue in Nicotiana tabacum: TBY-2 cell [Mercx 2017]
Application in Nicotiana tabacum: synthesis (a KO line lacking two XylT genes and four FucT genes expressing a human IgG2 antibody shows an IgG2 expression level as high as in a control transformant. The IgG glycosylation profile shows no beta(1,2)-xylose or alpha(1,3)-fucose present on the glycosylation moiety. The dominant glycoform is the GnGn structure) [Mercx 2017]
Names used in Nicotiana tabacum: FucT [Mercx 2017]; FucTA [Mercx 2017]; FucTB [Mercx 2017]; FucTC [Mercx 2017]; LOC107797347 (locus name) [Mercx 2017]; LOC107830046 (locus name) [Mercx 2017]; NM_001324945 [Mercx 2017]; XM_016620229 [Mercx 2017]; XM_016657530 [Mercx 2017]

Protein in Lymnaea stagnalis: studied in [Van Tetering 1999]
Natural substrates and products in Lymnaea stagnalis: GDP-L-fucose + N4-[N-acetyl-beta-D-glucosaminyl-(1-2)-alpha-D-mannosyl-(1-3)-[N-acetyl-beta-D-glucosaminyl-(1-2)-alpha-D-mannosyl-(1-6)]-beta-D-mannosyl-(1-4)-N-acetyl-beta-D-glucosaminyl-(1-4)-N-acetyl-beta-D-glucosaminyl]asparagine -> GDP + N4-[N-acetyl-beta-D-glucosaminyl-(1-2)-alpha-D-mannosyl-(1-3)-[N-acetyl-beta-D-glucosaminyl-(1-2)-alpha-D-mannosyl-(1-6)]-beta-D-mannosyl-(1-4)-N-acetyl-beta-D-glucosaminyl-(1-4)-[alpha-L-fucosyl-(1-3)]-N-acetyl-beta-D-glucosaminyl]asparagine [Van Tetering 1999]; the enzyme functions in the synthesis of core alpha1-3-fucosylated complex-type glycans [Van Tetering 1999]
Substrates and products in Lymnaea stagnalis: GDP-fucose + asialo/agalacto-glycopeptide-F2 -> GDP + alpha1-3-fucosylated glycopeptide (asialo/agalacto-glycopeptide-F2: from human fibrinogen) [Van Tetering 1999]; GDP-fucose + asialo/agalacto-glycopeptide-IgGF6 -> GDP + alpha1-3-fucosylated glycopeptide (asialo/agalacto-glycopeptide-IgGF6: from core alpha1-6-fucosylated human IgG) [Van Tetering 1999]; GDP-fucose + bisected agalacto-glycopeptide-IgGF6 -> GDP + alpha1-3-fucosylated glycopeptide [Van Tetering 1999]; compounds lacking the peptide-linked GlNAc or outer arm GlcNAc do not serve as acceptors [Van Tetering 1999]
KM in Lymnaea stagnalis: 0.065 mM for GDP-fucose [Van Tetering 1999]; 0.49 mM for bisected agalacto-glycopeptide-IgGF6 [Van Tetering 1999]
Source tissue in Lymnaea stagnalis: prostate gland [Van Tetering 1999]

Protein in Nicotiana benthamiana: studied in [Strasser 2008]
Function in Nicotiana benthamiana: physiological function (an incomplete down-regulation of FucT activity is sufficient to allow the generation of immunoglobulin Gs carrying a glycan-optimized structure) [Strasser 2008]
Expression in Nicotiana benthamiana: down-regulated (RNAi-targeted down-regulation of the endogenous FucT) [Strasser 2008]
Source tissue in Nicotiana benthamiana: leaf [Strasser 2008]
Cloning in Nicotiana benthamiana: FucT cDNA (414 bp) amplified and cloned into the BamHI site of puc18XTI2 to create puc18Fsi. The antisense fragment amplified and cloned into the KpnI digested vector puc18Fsi to generate puc18Fsias. Subsequently, the 'sense-intron-antisense' cassette excised by XbaI digestion and cloned into XbaI linearized plant expression vector pGA643 [Strasser 2008]
Application in Nicotiana benthamiana: drug development (RNA interference technology obtains a targeted down-regulation of the endogenous beta1,2-xylosyltransferase (XylT) and alpha1,3-fucosyltransferase (FucT) genes, whereby generating RNAi lines which are stable, viable and do not show any obvious phenotype, thus providing a robust tool for the production of therapeutically relevant glycoproteins in plants with a humanized N -glycan structure) [Strasser 2008]
Names used in Nicotiana benthamiana: alpha1,3-fucosyltransferase [Strasser 2008]; FucT [Strasser 2008]

Protein in Schistosoma sp.: studied in [Paschinger 2005]
Natural substrates and products in Schistosoma sp.: the native enzyme accepts core alpha1,6-fucosylated glycans as substrates for core alpha1,3-fucosylation prior Lewis-type fucosylation, strict order of fucosylation events, overview [Paschinger 2005]
Substrates and products in Schistosoma sp.: GDP-L-fucose + GlcNAcbeta1,2Manalpha1,6(GlcNAcbeta1,2Manalpha1,3)Manbeta1,4GlcNAcbeta1,4GlcNAc -> GDP + GlcNAcbeta1,2Manalpha1,6(GlcNAcbeta1,2Manalpha1,3)Manbeta1,4GlcNAcbeta1,4(Fucalpha1,3)GlcNAc [Paschinger 2005]; substrate specificity [Paschinger 2005]
Names used in Schistosoma sp.: core alpha1,3-fucosyltransferase [Paschinger 2005]

Protein in Mangifera indica: A0A5A4RK11 [Okada 2019]
Substrates and products in Mangifera indica: GDP-fucose + N-[2-(2-pyridylamino)ethyl]-succinamic acid-labeled biantennary oligosaccharides -> GDP + ? [Okada 2019]
Source tissue in Mangifera indica: pericarp [Okada 2019]
Cloning in Mangifera indica: expression in sf21 cell [Okada 2019]
Names used in Mangifera indica: FUT11 [Okada 2019]

Protein in Helicobacter pylori NCTC11639: studied in [Sun 2007]
Substrates and products in Helicobacter pylori NCTC11639: GDP-fucose + N-acetyllactosamine -> GDP + Galbeta1-4(Fucalpha1-3)GlcNAc (FucT involved in production of the Lewis x trisaccharide, the major component of the bacterias lipopolysaccharides) [Sun 2007]

References:
[Van Tetering 1999] Van Tetering, A.; Schiphorst, W.E.C.M.; van den Eijnden, D.H.; van Die, I. Characterization of core alpha1-3-fucosyltransferase from the snail Lymnaea stagnalis that is involved in the synthesis of complex type N-glycans (1999), FEBS Lett., 461, 311-314.
[Paschinger 2005] Paschinger, K.; Staudacher, E.; Stemmer, U.; Fabini, G.; Wilson, I.B. Fucosyltransferase substrate specificity and the order of fucosylation in invertebrates (2005), Glycobiology, 15, 463-474.
[Sun 2007] Sun, H.Y.; Lin, S.W.; Ko, T.P.; Pan, J.F.; Liu, C.L.; Lin, C.N.; Wang, A.H.; Lin, C.H. Structure and mechanism of Helicobacter pylori fucosyltransferase. A basis for lipopolysaccharide variation and inhibitor design (2007), J. Biol. Chem., 282, 9973-9982.
[Strasser 2008] Strasser, R.; Stadlmann, J.; Schaehs, M.; Stiegler, G.; Quendler, H.; Mach, L.; Gloessl, J.; Weterings, K.; Pabst, M.; Steinkellner, H. Generation of glyco-engineered Nicotiana benthamiana for the production of monoclonal antibodies with a homogeneous human-like N-glycan structure (2008), Plant Biotechnol. J., 6, 392-402.
[Mercx 2017] Mercx, S.; Smargiasso, N.; Chaumont, F.; De Pauw, E.; Boutry, M.; Navarre, C. Inactivation of the beta(1,2)-xylosyltransferase and the alpha(1,3)-fucosyltransferase genes in Nicotiana tabacum BY-2 cells by a Multiplex CRISPR/Cas9 strategy results in glycoproteins without plant-specific glycans (2017), Front. Plant Sci., 8, 403 .
[Okada 2019] Okada, T.; Ihara, H.; Ikeda, Y. Characterization of MiFUT11 from Mangifera indica L. A functional core alpha1,3-fucosyltransferase potentially involved in the biosynthesis of immunogenic carbohydrates in mango fruit (2019), Phytochemistry, 165, 112050 .